Rad51: innate immunity interactions
Curated in InnateDB. Organism: Mus musculus.

- Complex of 45 interactors (physical association; Oasl1 dna, Irf7 dna, Fgl2 dna, Ccl5 dna, Edil3 dna, Hist1h2bb dna, Il10 dna, Rsad2 dna, Ccrn4l dna, Mx1 dna, Cd72 dna, Ifih1 dna, Cmpk2 dna, Zfp583 dna, Cbr2 dna, Oas3 dna, Mx2 dna, Gpr85 dna, Ifi27l2a dna, Bank1 dna, Olfr1230 dna, Oasl2 dna, Il27 dna, Stard6 dna, Ddx60 dna, Ddhd1 dna, Nusap1 dna, Nt5c3 dna, Rtp4 dna, Mrto4 dna, Cenpw dna, Htr2a dna, Siglec1 dna, Fbxo39 dna, Rad51 dna, Usp18 dna, Cdkn2c dna, Rdh14 dna, Plk1 dna, Ddx58 dna, Gm5129 dna, Dhx58 dna). chromatin immunoprecipitation assay, macrophage, bone marrow, PMID 22982991